RFC2 (Homo sapiens): relations recorded in Comparative Toxicogenomics Database
Gene-to-gene relations here were derived automatically, often by joining two papers through a shared chemical. They need not mean that one gene acts on the other.

RFC2 has its expression controlled by CYP3A4 [PMID 33884520].
RFC2 has its state changed by OGA.
RFC2 is affected by 17beta-estradiol [PMID 19167446]; 2,3,7,8-tetrachlorodibenzodioxine [PMID 21570461, 22574217, 34747641]; 2,3-dimethoxynaphthalene-1,4-dione [PMID 17547211]; Arsenic [PMID 11134558]; Arsenic Trioxide [PMID 17547211]; CGP 52608 [PMID 28238834]; Copper [PMID 20971185]; Dasatinib [PMID 20579391]; Enterolactone [PMID 19167446]; Glyphosate [PMID 31295307]; Lactic Acid [PMID 30851411]; N(alpha)-methyl-L-tryptophan [PMID 31054353]; Resveratrol [PMID 19167446]; all-trans-retinoic acid [PMID 16249480, 33167477]; antimony(0) [PMID 17547211]; atrazine [PMID 22378314]; benzo[a]pyrene [PMID 33411230]; bisphenol A [PMID 21786754, 29275510, 30903817, 32145629, 37567409]; caffeine [PMID 35688186]; calcitriol [PMID 21592394]; cannabidiol [PMID 36519830]; chromium atom [PMID 17547211]; cisplatin [PMID 27594783]; cobalt dichloride [PMID 19320972, 19376846]; copper(II) sulfate [PMID 19549813].
RFC2 is affected by coumarin [PMID 35688186]; coumestrol [PMID 19167446]; cyclosporin A [PMID 20106945, 21632981, 25562108]; dioxygen [PMID 26516004]; dipotassium bis[mu-tartrato(4-)]diantimonate(2-) trihydrate [PMID 17547211]; enzyme inhibitor [PMID 23301498]; ivermectin [PMID 32959892]; methyl methanesulfonate [PMID 23649840]; paracetamol [PMID 22230336, 33387578]; perfluorooctanoic acid [PMID 26879310]; piroxicam [PMID 21858171]; potassium dichromate [PMID 17547211]; sodium arsenite [PMID 12760830, 17879257, 28595984, 34032870]; sunitinib [PMID 31533062]; testosterone [PMID 21592394]; troglitazone [PMID 19140230]; urethane [PMID 28818685]; valproic acid [PMID 29154799].
RFC2 is in a complex with RORA.